# SoxR regulon

Organism: Rhizobium sp. NGR234
Source: RegPrecise 3
Regulator type: Transcription factor
Regulation mode: activator (repressor)
Size: 3 genes in 3 operons
Method: comparative genomics reconstruction; positions are relative to the first gene's start codon

Regulated operons:
Operon soxR
  Site: ACCTCAAGCTTAGTTGAGGT at -31 (score 6.5)
  soxR (NGR_c16780): Redox-sensitive transcriptional activator, MerR family
Operon PF03358
  Site: ACCTCAACTAAGCTTGAGGT at -68 (score 6.5)
  PF03358 (NGR_c16770): NADPH-dependent FMN reductase
Operon PF07690
  Site: ACCTCAAGAGCGCTTGAGGT at -63 (score 5.7)
  PF07690 (NGR_c15730): Permease of the major facilitator superfamily

Biological process: Superoxide stress response
Effector: Paraquat
Regulator family: MerR
Regulator locus tag: NGR_c16780
Regulog: SoxR - Rhizobiales
